Drug: Gallium Ga 68 gozetotide (USAN)
KEGG drug D12257
Also called: Gallium (69Ga) gozetotide (JAN); Gallium Ga-68 PSMA-11 (TN); Gozellix (TN); Illuccix (TN); Locametz (TN)

[Properties]
Formula: C44H59N6O17. Ga
Exact mass: 1012.3192
Mol weight: 1013.69

[Efficacy]
Diagnostic aid (prostate cancer), Radioactive agent

[Targets]
FOLH1 (PSMA)

[Pathways of the targets]
Folate transport and metabolism (hsa04981)
Prostate cancer (hsa05215)

[Classification]
Anatomical Therapeutic Chemical (ATC) classification > V VARIOUS > V09 DIAGNOSTIC RADIOPHARMACEUTICALS > V09I TUMOUR DETECTION > V09IX Other diagnostic radiopharmaceuticals for tumour detection > V09IX14 Gallium (68Ga) gozetotide
Therapeutic category of drugs in Japan > 7  Agents not mainly for therapeutic purpose > 72  Intracorporeal diagnostic agents > 729  Miscellaneous > 7290  Miscellaneous
Target-based classification of drugs > Peptidases and inhibitors > Metallo peptidases > Family M28 > FOLH1 (PSMA)
New drug approvals in Europe [br08329.html] > European public assessment reports (EPAR) authorised medicine
New drug approvals in the USA, Europe and Japan [br08328.html] > Approval dates by FDA, EMA and PMDA

[Comment]
Radio-labeled imaging agent
Therapeutic category: 7290
ATC code: V09IX14
Product: D12257<JP/US>

[Cross-references]
CAS: 1906894-20-9
PubChem: 497620670
